OR2B3: pathway-derived functional interactions
Reactome functional interaction network. Organism: Homo sapiens.

OR2B3 is acted on by [activation] REEP1.
OR2B3 is functionally linked, without direction, to [same complex, shared input] RTP1, RTP2.